WAY-362450
Homo sapiens, Comparative Toxicogenomics Database, MeSH C540004

Interactions in context:
- WAY-362450 binds to and results in increased activity of NR1H4 protein (PMID 19136377, 22918042)
